Type: small molecule
Organism: Homo sapiens

Curated causal relations that act on it:
1. ALOX5 (Polyunsaturated fatty acid 5-lipoxygenase) up-regulates [this small molecule] by chemical modification.
  Evidence (PMID 11751058; Homo sapiens): 5-lipoxygenase catalyzes the production of leukotriene (lt) a4, from 5- hydroperoxyeicosatetraenoic acid (5-hpete) as well as the nitial oxidation of arachidonic acid to this hydroperoxy in-termediate

Regulated entity: leukotriene A4
Identifier: CHEBI:15651